A KEGG ortholog group

Reactions catalysed:
* (9Z,15Z)-(13S)-12,13-Epoxyoctadeca-9,11,15-trienoic acid <=> (9S,13S,15Z)-12-Oxophyto-10,15-dienoate (R03402)

Pathways:
* alpha-Linolenic acid metabolism (map00592)
* Metabolic pathways (map01100)
* Biosynthesis of secondary metabolites (map01110)

Modules:
* Jasmonic acid biosynthesis (M00113)

Functional classification:
* Enzymes > 5. Isomerases > 5.3  Intramolecular oxidoreductases > 5.3.99  Other intramolecular oxidoreductases > 5.3.99.6  allene-oxide cyclase

The ortholog described above: allene oxide cyclase
KEGG ortholog K10525
Symbol: AOC
EC: 5.3.99.6

Genes in model organisms:
* Arabidopsis thaliana (thale cress): AOC4, AOC1, AOC2, AOC3
* Oryza sativa japonica (Japanese rice): aoc

Cross-references:
* GO: 0046423

References:
* Riemann M et al. Identification of rice Allene Oxide Cyclase mutants and the function of jasmonate for defence against Magnaporthe oryzae. Plant J 74:226-38 (2013) doi:10.1111/tpj.12115
